Regulon: LexA regulon
Species: Polaromonas sp. JS666
Database: RegPrecise 3
Biological process: SOS response
Effector: DNA damage
Regulator family: LexA
Regulator locus tag: Bpro_2954
Regulog: LexA - Comamonadaceae
Regulator type: Transcription factor
Regulation mode: repressor
Size: 13 genes in 7 operons
Method: comparative genomics reconstruction; positions are relative to the first gene's start codon

Regulated operons:
- lexA. Sites: AACTGGATGAAAATACAGTT at -115 (score 6.1); TACTGGATATTAAAACAGGT at -96 (score 5.7). Genes: lexA (Bpro_2954): SOS-response repressor and protease LexA (EC 3.4.21.88).
- parE-yjbJ-parC. Site: AACTGGGTATTTATCCAGTA at -114 (score 5.3). Genes: parE (Bpro_3165): Topoisomerase IV subunit B (EC 5.99.1.-); yjbJ (Bpro_3164): Conserved hypothetical protein, similar to lytic transglycosylase; parC (Bpro_3163): Topoisomerase IV subunit A (EC 5.99.1.-).
- umuD-umuC. Site: TACTGGATGGATGTACAGTA at -10 (score 5.6). Genes: umuD (Bpro_4982): DNA polymerase V, subunit UmuD; umuC (Bpro_4983): DNA polymerase V, subunit UmuC.
- PF04055. Site: AACTGGGTATTTATCCAGTA at -137 (score 5.3). Genes: PF04055 (Bpro_3135): DNA repair photolyase.
- imuA-imuB-dnaE2. Site: TACTGTACATAAATACAGTA at -56 (score 6). Genes: imuA (Bpro_2386): Predicted RecA/RadA recombinase; imuB (Bpro_2387): DNA polymerase-like protein PA0670; dnaE2 (Bpro_2388): DNA polymerase III alpha subunit (EC 2.7.7.7).
- recA-recX. Site: AACTGACTAAAAATAGGGTT at -146 (score 4.2). Genes: recA (Bpro_4685): Recombinase A; recX (Bpro_4684): Regulatory protein RecX.
- radA. Site: TACTGGTTGTTTGTACAGTA at -30 (score 5.7). Genes: radA (Bpro_0200): DNA repair protein RadA.
